Automatic matches of the figure's words to Homo sapiens gene names (unchecked): ADCY2, ADCY8, ADCY3, FGFR1, GNRH1, ADCY9, ADCY7, ADCY6, ADCY10, FGF8, ADCY1, ADCY5, ADCY4

Caption: Schematic representation of FGF8/FGFR1 regulation of neuronal cell migration through Sirt1-cortactin. The interaction between FGFR1 and its ligand FGF8 promotes Sirt1 translocation into the cytoplasmic compartment. After its translocation into the cytoplasm by the activation of the FGF8/FGFR1 signaling pathway, Sirt1 directly deacetylates and activates cortactin, which promotes GnRH neuron migration.
Paper: Sirt1-Deficient Mice Have Hypogonadotropic Hypogonadism due to Defective GnRH Neuronal Migration. Gabriele Di Sante, et al. Mol Endocrinol. 2015 Feb;29(2):200-212. PMC4318884, F6
Pathway figure: FGF8/FGFR1 regulation of neuronal cell migration through Sirt1-cortactin
